Type: protein
Organism: Homo sapiens

Curated causal relations that act on it:
- PTPN13 (Tyrosine-protein phosphatase non-receptor type 13) down-regulates the activity of [this protein] by dephosphorylation at Tyr55 (PLPSEQCyQAPGGPE).
  Evidence (PMID 17591779; Mus musculus, MEF cell): PTPL1/FAP-1 negatively regulates [this protein] function in lysophosphatidic acid-induced cell migration. Here we further demonstrate that a switch from c-Src-mediated phosphorylation to PTPL1/Fas-associated phosphatase-1-dependent dephosphorylation serves as an inhibitory feedback control mechanism of [this protein] function in LPA-induced cell migration. PTPL1 dephosphorylates phosphotyrosine 55 of [this protein] in vitro and inhibits LPA-induced tyrosine phosphorylation of [this protein] in cells.

Regulated entity: TRIP6
Identifier: Q15654
Protein name: Thyroid receptor-interacting protein 6